Targeting Colorectal Cancer: Unravelling the Transcriptomic Impact of Cisplatin and High-THC Cannabis Extract
Targeting Colorectal Cancer: Unravelling the Transcriptomic Impact of Cisplatin and High-THC Cannabis Extract. Viktoriia Cherkasova, et al. Int J Mol Sci. 2024 Apr;25(8). PMC11050262, F4

Decreased expression of multiple genes regulating (A) glycolysis/gluconeogenesis, (B) citrate cycle, (C) aminoacyl–T–RNA synthesis, (D) ribosome, and (E) RNA transport pathways in response to cisplatin 10 μM compared to DMSO control in HT–29 CRC cell line. The genes are coloured according to the difference in expression level between treatment and control for each sample. Red colour shows upregulation and green downregulation relative to the treatment group. Data based on GAGE unidirectional analysis

Automatic matches of the figure's words to Homo sapiens gene names (unchecked): NF2, CXXC5, ACE, MAP3K8, SULT1E1, PLXNA2, LEP, ATM, ENPEP, ALPP, ATHS, SLPI, CCL27, ATRNL1, PDLIM3, NAT10, ASRGL1, AIP, AURKAIP1, NLRP3
